Kinetic measurements of one enzymatic reaction
Thermotoga maritima: S-adenosylhomocysteine deaminase (EC 3.5.4.28), mtaD (Q9X034). Source: Structure-based activity prediction for an enzyme of unknown function (PMID 17603473).
  - forward direction; rate law Michaelis-Menten; recombinant; pH 8, 30 °C; Km(S-Adenosyl-L-homocysteine) 0.00021 ± 4e-05 M, kcat/Km(S-Adenosyl-L-homocysteine) 5.8e+04 M^-1 s^-1, kcat 12.2 ± 0.8 s^-1

Reaction: H2O + S-Adenosyl-L-homocysteine <-> NH3 + S-Inosyl-L-homocysteine (SABIO-RK)
KEGG Reaction: R00193
MetaNetX Reaction: MNXR106426
Rhea Reaction: 20718 20719 20717 20716
MetaCyc Reaction: S-ADENOSYLHOMOCYSTEINE-DEAMINASE-RXN